Caption: A condensed scheme for lipid biosynthesis and glycerol-mediated signaling in Arabidopsis leaves. De novo FA synthesis occurs exclusively in the plastids of all plant cells and leads to the synthesis of palmitic acid (16:0)-ACP and oleic acid (18:1)-ACP. These FAs enter glycerolipid synthesis either via the prokaryotic pathway in the inner envelope of chloroplasts or are exported out of plastids as CoA thioesters to enter the eukaryotic glycerolipid synthesis pathway. Desaturation of stearic acid (18:0)-ACP to 18:1-ACP catalyzed by the SSI2/FAB2-encoded stearoyl-ACP desaturase is one of the key steps in the FA biosynthesis pathway that regulates levels of unsaturated FAs in the cell. The 18:1-ACP generated in this reaction enters the prokaryotic pathway through acylation of G3P and this reaction is catalyzed by the ACT1-encoded G3P acyltransferase. G3P can be made via a cytosolic enzyme GK or via G3Pdh. Dotted line indicates that GK-derived G3P makes a minor contribution to the plastidal G3P pool. Desaturation of 18:1 to 18:2 and 18:3 on membrane glycerolipids (GL) is catalyzed by FAD6 and FAD7/FAD8-encoded desaturases, respectively, that are present on the plastid envelop. Esterification of the CoA group is mediated by acyl-CoA synthetase (ACS). CoA, Coenzyme A; Lyso-PA, acyl-G3P; SL, sulfolipid; DAG, diacylglycerol; DHAP, dihydroxyacetone phosphate.
Paper: Role of Salicylic Acid and Fatty Acid Desaturation Pathways in ssi2-Mediated Signaling. Pradeep Kachroo, et al. Plant Physiol. 2005 Dec;139(4):1717-1735. PMC1310554, F8
Pathway figure: A condensed scheme for lipid biosynthesis and glycerol-mediated signaling in Arabidopsis leaves
